Glycolysis / Gluconeogenesis in Geobacillus icigianus
Subsystem of Kulyashov2020 - Genome-Scale Metabolic Model for Geobacillus icigianus (BioModels BIOMD0000001091), a genome-scale metabolic model of Geobacillus icigianus. It holds 24 reactions and 56 genes.
The model assigns no subsystems; reactions are grouped by the KEGG pathway of their KEGG reaction, so a group may be only a fragment of its pathway.

reaction | equation | compartment | EC | gene rule | PMID
ATP:oxaloacetate carboxy-lyase (transphosphorylating;phosphoenolpyruvate-forming) | ATP + Oxaloacetate => ADP + CO2 + Phosphoenolpyruvate | cytosol | 4.1.1.49 | EP10_09915 | -
ITP:oxaloacetate carboxy-lyase (adding ITP; phosphoenolpyruvate-forming) | ITP + Oxaloacetate <=> CO2 + IDP + Phosphoenolpyruvate | cytosol | 4.1.1.32 | KFX36468.1 and EP10_01285 | -
ATP:pyruvate 2-O-phosphotransferase | ATP + Pyruvate <=> ADP + H+ + Phosphoenolpyruvate | cytosol | 2.7.1.40 | KFX34224.1 and EP10_07300 | -
2-phospho-D-glycerate hydro-lyase (phosphoenolpyruvate-forming) | 2-Phospho-D-glycerate <=> H2O + Phosphoenolpyruvate | cytosol | 4.2.1.11 | (EP10_12940 and KFX32300.1) or (EP10_03165 and KFX35687.1) | -
Salicin 6-phosphate glucohydrolase | H2O + Salicin-6P => Saligenin + beta-D-Glucose 6-phosphate | cytosol | 3.2.1.86 | (EP10_02740 and EP10_18475 and KFX30953.1) or (EP10_02740 and EP10_18475 and KFX30953.1) | -
beta-D-Glucose 6-phosphate ketol-isomerase | beta-D-Glucose 6-phosphate <=> D-fructose-6-phosphate | cytosol | 5.3.1.9 | KFX35379.1 and EP10_04485 | -
ATP:beta-D-glucose 6-phosphotransferase | ATP + beta-D-Glucose <=> ADP + beta-D-Glucose 6-phosphate + H+ | cytosol | 2.7.1.1, 2.7.1.2 | KFX34943.1 and KFX34922.1 and EP10_05665 | -
alpha-D-Glucose 6-phosphate ketol-isomerase | D-glucose-6-phosphate <=> beta-D-Glucose 6-phosphate | cytosol | 5.3.1.9, 5.1.3.15 | KFX35379.1 and EP10_04485 | -
GTP:oxaloacetate carboxy-lyase (adding GTP;phosphoenolpyruvate-forming) | GTP + Oxaloacetate => CO2 + GDP + Phosphoenolpyruvate | cytosol | 4.1.1.32 | KFX36468.1 and EP10_01285 | -
(S)-Lactate:NAD+ oxidoreductase | L-Lactate + NAD <=> H+ + NADH + Pyruvate | cytosol | 1.1.1.27 | EP10_05275 or EP10_05275 | -
pyruvate:thiamin diphosphate acetaldehydetransferase (decarboxylating) | H+ + Pyruvate + TPP => 2-Hydroxyethyl-ThPP + CO2 | cytosol | 1.2.4.1, 2.2.1.6, 4.1.1.1 | (EP10_09595 and EP10_09600) or (EP10_14290 and EP10_14295) or (KFX35671.1 and KFX33302.1) | -
2-(alpha-Hydroxyethyl)thiamine diphosphate:lipoamide | 2-Hydroxyethyl-ThPP + Lipoamide <=> S-Acetyldihydrolipoamide + TPP | cytosol | 1.2.4.1 | EP10_14290 and EP10_14295 | -
acetyl-CoA:enzyme N6-(dihydrolipoyl)lysine S-acetyltransferase | Acetyl-CoA + Dihydrolipoamide <=> S-Acetyldihydrolipoamide + CoA | cytosol | 2.3.1.12 | EP10_14300 | -
Arbutin 6-phosphate glucohydrolase | Arbutin-6P + H2O => beta-D-Glucose 6-phosphate + Quinol | cytosol | 3.2.1.86 | (EP10_02740 and EP10_18475 and KFX30953.1) or (EP10_02740 and EP10_18475 and KFX30953.1) | -
2-Phospho-D-glycerate 2,3-phosphomutase | 2-Phospho-D-glycerate <=> 3-Phosphoglycerate | cytosol | 5.4.2.1, 5.4.2.11, 5.4.2.12 | KFX32623.1 or EP10_12945 | -
ATP:3-phospho-D-glycerate 1-phosphotransferase | 3-Phosphoglycerate + ATP <=> 1,3-Bisphospho-D-glycerate + ADP | cytosol | 2.7.2.3 | (EP10_12955 and KFX32303.1) or (KFX34473.1 and EP10_06410) | -
D-glyceraldehyde-3-phosphate:NAD+ oxidoreductase (phosphorylating) | Glyceraldehyde3-phosphate + NAD + Phosphate <=> 1,3-Bisphospho-D-glycerate + H+ + NADH | cytosol | 1.2.1.12, 1.2.1.59 | EP10_12960 | -
3-phospho-D-glycerate 1,2-phosphomutase | 1,3-Bisphospho-D-glycerate + H+ <=> DPG | cytosol | 5.4.2.1, 5.4.2.4 | KFX36176.1 and EP10_01870 and EP10_01855 | -
D-glyceraldehyde-3-phosphate:NADP+ oxidoreductase (phosphorylating) | 1,3-Bisphospho-D-glycerate + H+ + NADPH => Glyceraldehyde3-phosphate + NADP + Phosphate | cytosol | 1.2.1.13, 1.2.1.59 | EP10_07235 | -
D-glyceraldehyde-3-phosphate aldose-ketose-isomerase | Glyceraldehyde3-phosphate <=> Glycerone-phosphate | cytosol | 5.3.1.1 | EP10_12950 and KFX32302.1 | -
ethanol:NAD+ oxidoreductase | Ethanol + NAD <=> Acetaldehyde + H+ + NADH | cytosol | 1.1.1.71, 1.1.1.1 | (KFX34733.1 and KFX34691.1 and KFX31005.1 and KFX31594.1 and EP10_06275 and EP10_06035 and KFX36073.1 and EP10_18160) or (KFX34733.1 and KFX34691.1 and KFX31005.1 and KFX31594.1 and EP10_06275 and EP10_06035 and KFX36073.1 and EP10_18160) | -
Acetaldehyde:NAD+ oxidoreductase | Acetaldehyde + H2O + NAD => Acetate + 2 H+ + NADH | cytosol | 1.2.1.5, 1.2.1.3 | KFX35753.1 and EP10_03375 and KFX31007.1 and EP10_02870 and KFX31370.1 and KFX34696.1 and KFX35669.1 and EP10_18170 | -
Acetate:CoA ligase (AMP-forming) | Acetate + ATP + CoA <=> Acetyl-CoA + AMP + H+ + PPi | cytosol | 6.2.1.1 | EP10_13895 | -
alpha-D-Glucose 1-phosphate 1,6-phosphomutase | Glucose-1-phosphate <=> D-glucose-6-phosphate | cytosol | 5.4.2.2, 5.4.2.5 | KFX35363.1 and EP10_01870 | -